GBA2 (Homo sapiens): relations recorded in Comparative Toxicogenomics Database
This database curates links between chemicals and genes. Its gene-to-gene pairs are inferred by rule, often only because both genes are linked to the same chemical, so the cited papers may not show a direct effect.

GBA2 has its expression controlled by INS [PMID 28628672].
GBA2 is affected by 2,3,7,8-tetrachlorodibenzodioxine [PMID 19684285, 21215274, 33387578]; 2-methylcholine [PMID 21179406]; 3-isobutyl-1-methyl-7H-xanthine [PMID 28628672]; CGP 52608 [PMID 28238834]; Lactic Acid [PMID 30851411]; acrolein [PMID 32699268]; acrylamide [PMID 32763439]; aflatoxin B1 [PMID 27153756]; alpha-pinene [PMID 32699268]; bisphenol F [PMID 28628672]; cobalt dichloride [PMID 19320972]; dexamethasone [PMID 28628672]; diazinon [PMID 22964155]; indometacin [PMID 28628672]; nickel atom [PMID 23195993]; ozone [PMID 32699268]; urethane [PMID 28818685]; volatile organic compound [PMID 32699268].
GBA2 is in a complex with RORA.